Interplay between the PI3K/AKT pathway and circadian rhythm regulators
The interplay between the PI3K/AKT pathway and circadian clock in physiologic and cancer‐related pathologic conditions. Mohammad Rafi Khezri, et al. Cell Prolif. 2024 Jul;57(7). PMC11216939, F2

The interplay between the PI3K/AKT pathway and circadian rhythm regulators. There is a bilateral association between circadian rhythm and the PI3K/AKT signalling pathway. Phosphorylation of BMAL1 and CLOCK by AKT inhibits their entry into the nucleus. GSK3 inhibition by AKT leads to indirect reduction of BMAL1 degradation. BMAL1:CLOCK complex induces AKT activity by mediating activation of PDK1. BMAL1, brain and muscle Arnt‐like protein 1; CLOCK, circadian locomotor output cycles kaput; PI3K, phosphatidylinositol‐3‐kinase

Candidate Homo sapiens genes, from OCR of the figure and alias matching: PDK1, CLOCK, BMAL1, DBP
